Equation: UDP-N-acetyl-alpha-D-muramate + L-alanyl-gamma-D-glutamyl-meso-2,6-diaminopimelate + ATP = UDP-N-acetyl-alpha-D-muramoyl-L-alanyl-gamma-D-glutamyl-meso-2,6-diaminopimelate + ADP + phosphate + H(+)
Participants:
- UDP-N-acetyl-alpha-D-muramate [UDP-N-acetyl-α-D-muramate(3−)]: CHEBI:70757; formula C20H28N3O19P2, charge -3; SMILES CC(=O)N[C@H]1[C@@H](OP(=O)([O-])OP(=O)([O-])OC[C@H]2O[C@@H](n3ccc(=O)[nH]c3=O)[C@H](O)[C@@H]2O)O[C@H](CO)[C@@H](O)[C@@H]1O[C@H](C)C(=O)[O-]
- L-alanyl-gamma-D-glutamyl-meso-2,6-diaminopimelate [L-alanyl-γ-D-glutamyl-meso-diaminopimelate(1−)]: CHEBI:61401; formula C15H25N4O8, charge -1; SMILES C[C@H]([NH3+])C(=O)N[C@H](CCC(=O)N[C@H](CCC[C@H]([NH3+])C(=O)[O-])C(=O)[O-])C(=O)[O-]
- ATP [ATP(4−)]: CHEBI:30616; formula C10H12N5O13P3, charge -4; SMILES Nc1ncnc2c1ncn2[C@@H]1O[C@H](COP(=O)([O-])OP(=O)([O-])OP(=O)([O-])[O-])[C@@H](O)[C@H]1O
- UDP-N-acetyl-alpha-D-muramoyl-L-alanyl-gamma-D-glutamyl-meso-2,6-diaminopimelate [UDP-N-acetyl-α-D-muramoyl-L-alanyl-D-γ-glutamyl-meso-2,6-diaminoheptanedioate(4−)]: CHEBI:83905; formula C35H51N7O26P2, charge -4; SMILES CC(=O)N[C@H]1[C@@H](OP(=O)([O-])OP(=O)([O-])OC[C@H]2O[C@@H](n3ccc(=O)[nH]c3=O)[C@H](O)[C@@H]2O)O[C@H](CO)[C@@H](O)[C@@H]1O[C@H](C)C(=O)N[C@@H](C)C(=O)N[C@H](CCC(=O)N[C@@H](CCC[C@@H]([NH3+])C(=O)[O-])C(=O)[O-])C(=O)[O-]
- ADP [ADP(3−)]: CHEBI:456216; formula C10H12N5O10P2, charge -3; SMILES Nc1ncnc2c1ncn2[C@@H]1O[C@H](COP(=O)([O-])OP(=O)([O-])[O-])[C@@H](O)[C@H]1O
- phosphate [hydrogenphosphate]: CHEBI:43474; formula HO4P, charge -2; SMILES O=P([O-])([O-])O
- H(+) [hydron]: CHEBI:15378; formula H, charge 1; SMILES [H+]
Reaction SMILES (left to right): CC(=O)N[C@H]1[C@@H](OP(=O)([O-])OP(=O)([O-])OC[C@H]2O[C@@H](N3C=CC(=O)NC3=O)[C@H](O)[C@@H]2O)O[C@H](CO)[C@@H](O)[C@@H]1O[C@H](C)C(=O)[O-].C[C@H]([NH3+])C(=O)N[C@H](CCC(=O)N[C@H](CCC[C@H]([NH3+])C(=O)[O-])C(=O)[O-])C(=O)[O-].NC1=NC=NC2=C1N=CN2[C@@H]1O[C@H](COP(=O)([O-])OP(=O)([O-])OP(=O)([O-])[O-])[C@@H](O)[C@H]1O>>CC(=O)N[C@H]1[C@@H](OP(=O)([O-])OP(=O)([O-])OC[C@H]2O[C@@H](N3C=CC(=O)NC3=O)[C@H](O)[C@@H]2O)O[C@H](CO)[C@@H](O)[C@@H]1O[C@H](C)C(=O)N[C@@H](C)C(=O)N[C@H](CCC(=O)N[C@@H](CCC[C@@H]([NH3+])C(=O)[O-])C(=O)[O-])C(=O)[O-].NC1=NC=NC2=C1N=CN2[C@@H]1O[C@H](COP(=O)([O-])OP(=O)([O-])[O-])[C@@H](O)[C@H]1O.O=P([O-])([O-])O.[H+]
Status: approved, chemically balanced.

Enzymes curated in Swiss-Prot (2 proteins, 2 organisms):
- Escherichia coli (strain K12): mpl (P37773; experimental; PMID:17384195)
- Haemophilus influenzae (strain ATCC 51907 / DSM 11121 / KW20 / Rd): mpl (P43948; by sequence model)

Literature: PMID:17384195, PMID:8808921

Enzyme classification: EC 6.3.2.45, UDP-N-acetylmuramate L-alanyl-gamma-D-glutamyl-meso-2,6-diaminoheptanedioate ligase
Gene Ontology function: GO:0106418 UDP-N-acetylmuramate-L-alanyl-gamma-D-glutamyl-meso-2,6-diaminoheptanedioate ligase activity
Cross-references: EcoCyc RXN0-2361; MetaCyc RXN0-2361; KEGG R10901
Rhea entry RHEA:29563.
